Curated chemical-gene interactions, Comparative Toxicogenomics Database
Organism: Danio rerio

The compound results in decreased expression of mRNA:
- myh6 (PMID 38452846)

Effects on cell and tissue processes:
- the compound affects aerobic respiration, in Embryo, Nonmammalian (PMID 38452846)
- the compound affects larval locomotory behavior, in Embryo, Nonmammalian (PMID 38452846)
- the compound affects regulation of blood circulation, in Embryo, Nonmammalian (PMID 38452846)
- the compound affects startle response, in Embryo, Nonmammalian (PMID 38452846)

Compound: Nanotubes, Carbon (MeSH D037742)
